Bertram1995_PancreaticBetaCell_CRAC (BioModels BIOMD0000000374)

Organism: Homo sapiens
Publication: PMID 7647236
Annotated as: GO:0061469, GO:0015278, GO:0044342

This a model from the article:
A role for calcium release-activated current (CRAC) in cholinergic modulation of electrical activity in pancreatic beta-cells.
Bertram R, Smolen P, Sherman A, Mears D, Atwater I, Martin F, Soria B. Biophys J1995 Jun;68(6):2323-32 7647236,
Abstract:
S. Bordin and colleagues have proposed that the depolarizing effects of acetylcholine and other muscarinic agonists on pancreatic beta-cells are mediated by a calcium release-activated current (CRAC). We support this hypothesis with additional data, and present a theoretical model which accounts for most known data on muscarinic effects. Additional phenomena, such as the biphasic responses of beta-cells to changes in glucose concentration and the depolarizing effects of the sarco-endoplasmic reticulum calcium ATPase pump poison thapsigargin, are also accounted for by our model. The ability of this single hypothesis, that CRAC is present in beta-cells, to explain so many phenomena motivates a more complete characterization of this current.
This model was taken from the CellML repository and automatically converted to SBML.
The original model was:
Bertram R, Smolen P, Sherman A, Mears D, Atwater I, Martin F, Soria B. (1995) - version=1.0
The original CellML model was created by:
Catherine Lloyd
The University of Auckland

Compartments: COMpartment (size 1)

Species
- V_membrane: initial -61
- n: initial 0.0005; GO:0005251
- jm: initial 0.25
- ca_er_ca_equations: symbol Ca_er_Ca_equations; initial 9; CHEBI:29108
- Ca_i: initial 0.11; CHEBI:29108

Rules and equations
- i_K = g_K * n * (V_membrane + 70)
- n_infinity = 1 / (1 + exp((-15 - V_membrane) / 6))
- tau_n = 9.09 / (1 + exp((15 + V_membrane) / 6))
- i_K_ATP = g_K_ATP * (V_membrane + 70)
- m_f_infinity = 1 / (1 + exp((-20 - V_membrane) / 7.5))
- i_Ca_f = g_Ca_f * m_f_infinity * (V_membrane - V_Ca)
- m_s_infinity = 1 / (1 + exp((-16 - V_membrane) / 10))
- i_Ca_s = g_Ca_s * m_s_infinity * (1 - jm) * (V_membrane - V_Ca)
- i_Ca = i_Ca_f + i_Ca_s
- j = 1 - jm
- jm_infinity = 1 - 1 / (1 + exp((53 + V_membrane) / 2))
- tau_j = 50000 / (exp((53 + V_membrane) / 4) + exp((-53 - V_membrane) / 4)) + 1500
- i_K_Ca = g_K_Ca * Ca_i^5 / (Ca_i^5 + kdkca^5) * (V_membrane + 70)
- r_infinity = 1 / (1 + exp(1 * (Ca_er_Ca_equations - Ca_er_bar)))
- i_CRAC = g_CRAC * r_infinity * (V_membrane - V_CRAC)
- i_leak = g_leak * (V_membrane - V_CRAC)
- J_er_p = verp * Ca_i^2 / (Ca_i^2 + kerp^2)
- a_infinity = 1 / (1 + dact / Ca_i)
- b_infinity = IP3 / (IP3 + dip3)
- h_infinity = 1 / (1 + Ca_i / dinh)
- O = a_infinity^3 * b_infinity^3 * h_infinity^3 * 1
- J_er_IP3 = O * (Ca_er_Ca_equations - Ca_i)
- J_er_leak = perl * (Ca_er_Ca_equations - Ca_i)
- J_er_tot = J_er_leak + J_er_IP3 - J_er_p
- J_mem_tot = (-f) * (gamma * i_Ca + k_Ca * Ca_i)
- d(V_membrane)/dt = (-(i_Ca + i_K + i_K_ATP + i_K_Ca + i_CRAC + i_leak)) / Cm
- d(n)/dt = lambda_n * (n_infinity - n) / tau_n
- d(jm)/dt = (jm_infinity - jm) / tau_j
- d(Ca_er_Ca_equations)/dt = (-J_er_tot) / (lambda_er * sigma_er)
- d(Ca_i)/dt = J_er_tot / lambda_er + J_mem_tot

Parameters
Cm = 6158; g_K = 3900; lambda_n = 1.85; g_K_ATP = 150; V_Ca = 100; g_Ca_f = 810; g_Ca_s = 510; g_K_Ca = 1200; kdkca = 0.55; g_CRAC = 75; V_CRAC = 0; Ca_er_bar = 3
g_leak = 0; IP3 = 0; kerp = 0.1; verp = 0.24; dact = 0.1; dinh = 0.4; dip3 = 0.2; perl = 0.02; lambda_er = 250; sigma_er = 5; k_Ca = 0.07; gamma = 3.607e-06
f = 0.01